Complex: AR-NR2C2 complex
Species: Homo sapiens
Database: CORUM
Description: Experiments revealed bidirectional repression effects through the androgen receptor (AR) and NR2C2 (TR4) heterodimerization. NR2C2 represses AR-mediated transactivation specifically, as transcription activities of other nuclear hormone receptors such as glucocorticoid receptor and progesterone receptor are not affected.
Synonyms: AR-TR4 complex
Functions: nucleus; regulation of DNA-templated transcription; response to testosterone; cellular response to steroid hormone stimulus
Drugs: Using luciferase reporter gene experiments in COS, H1299, and Chinese hamster ovary cells, it was shown that (the non-FDA approved drug) dihydrotestosterone (DHT) increases the activity of the AR-NR2C2 complex (PMID: 10611280). However, NR2C2 acts as repressor of the androgen receptor transactivation activity. On the other hand, using CAT reporter gene experiments in H1299 cells, it was shown that AR inhibits the NR2C2 transactivation activity in a ligand-independent manner. Hydroxy-flutamide inhibits the formation of the AR-NR2C2 complex.
Cell line: H1299 cells; in vitro
Purification: two hybrid; gst pull down; chromatin immunoprecipitation assay; fluorescence microscopy
Reference: PMID 10611280

Subunits (2):
- AR (androgen receptor): Androgen receptor
- NR2C2 (nuclear receptor subfamily 2 group C member 2): Nuclear receptor subfamily 2 group C member 2
